# Histone-lysine N-methyltransferase MLL3 (gene MLL3, UniProt Q8NEZ4, HMDBP03179, locus 7q36.1); also called Homologous to ALR protein, KMT2C, Lysine N-methyltransferase 2C, Myeloid/lymphoid or mixed-lineage leukemia protein 3

Organism: Homo sapiens
EC: 2.1.1.364
Location: Nucleus (Probable)
General function: Involved in DNA binding
Specific function: Histone methyltransferase. Methylates 'Lys-4' of histone H3. H3 'Lys-4' methylation represents a specific tag for epigenetic transcriptional activation. Central component of the MLL2/3 complex, a coactivator complex of nuclear receptors, involved in transcriptional coactivation. MLL3 may be a catalytic subunit of this complex. May be involved in leukemogenesis and developmental disorder.
Domains: PHD (PF00628), SET (PF00856), FYRC (PF05965), FYRN (PF05964)

## Reactions
S-Adenosylmethionine + L-lysine-[histone] = S-Adenosylhomocysteine + N(6)-methyl-L-lysine-[histone] (experimental data)
Protein lysine + S-Adenosylmethionine = Protein N6-methyl-L-lysine + S-Adenosylhomocysteine (experimental data; R03875)
S-Adenosylmethionine + Protein N6-methyl-L-lysine = S-Adenosylhomocysteine + Protein N6,N6-dimethyl-L-lysine (experimental data; R04866)
S-Adenosylmethionine + Protein N6,N6-dimethyl-L-lysine = S-Adenosylhomocysteine + Protein N6,N6,N6-trimethyl-L-lysine (experimental data; R04867)

## Pathways
Lysine degradation (map00310)

## Associated metabolites
S-Adenosylmethionine; L-Lysine; S-Adenosylhomocysteine

## Gene Ontology
Biological process: regulation of transcription, DNA-dependent; intracellular signal transduction; transcription, DNA-dependent
Cellular component: histone methyltransferase complex
Component: organelle; nucleus; membrane-bounded organelle; intracellular membrane-bounded organelle
Function: ion binding; cation binding; nucleic acid binding; dna binding; protein binding; zinc ion binding; transition metal ion binding; binding; metal ion binding
Molecular function: DNA binding; histone methyltransferase activity (H3-K4 specific); zinc ion binding; metal ion binding
Process: regulation of gene expression; biological regulation; regulation of biological process; signaling; intracellular signaling pathway; regulation of metabolic process; regulation of transcription, dna-dependent; regulation of transcription; signaling pathway; regulation of macromolecule metabolic process

## References
PMID 14702039, PMID 19608861, PMID 17081983, PMID 18187866, PMID 16916647, PMID 12168954, PMID 17974005, PMID 16959974, PMID 12853948, PMID 10819331, PMID 17500065, PMID 11891048, PMID 11718452, PMID 12482968